MNXR163058: Transport of TrpGluPro, Extracellular

Reaction: PMF [side 1] + Tryptophanyl-Glutamyl-Proline [side 1] = PMF [side 2] + Tryptophanyl-Glutamyl-Proline [side 2]
Mass and charge balanced. Transport between compartments.
Compounds:
- PMF (MNXM01; mnx:PMF), H, charge 1, SMILES [H+]
- Tryptophanyl-Glutamyl-Proline (MNXM744931; biggM:trpglupro), C21H25N4O6, charge -1, SMILES N[C@H](CC1=CNC2=C1C=CC=C2)C(=O)N[C@@H](CCC(=O)[O-])C(=O)N1CCC[C@H]1C(=O)O

The same reaction in each source database:
- BiGG TRPGLUPROt (Transport of TrpGluPro, Extracellular): H+ [cytosol] + Tryptophanyl-Glutamyl-Proline [cytosol] = H+ [extracellular] + Tryptophanyl-Glutamyl-Proline [extracellular]
- VMH TRPGLUPROt: h [extracellular] + Tryptophanyl-Glutamyl-Proline [extracellular] => h [cytosol] + Tryptophanyl-Glutamyl-Proline [cytosol]
